A KEGG ortholog group

[Pathways]
  Flagellar assembly (map02040)

[Functional classification]
  KEGG Orthology (KO) > Brite Hierarchies > Protein families: signaling and cellular processes > Bacterial motility proteins
  Bacterial motility proteins > Flagellar system > Flagellar assembly proteins > Rod and hook

The ortholog described above: flagellar biosynthesis protein FlgN
KEGG ortholog K02399
Symbol: flgN

[Genes in model organisms]
  Escherichia coli K-12 MG1655: flgN
  Pseudomonas aeruginosa PAO1: PA3352

[Cross-references]
  COG: COG3418
